UBTD1 (ubiquitin domain containing 1)
Signalling relations curated in SPIKE. Organism: Homo sapiens.

- Interacts with: TRIM39 (IP) [PMID 16189514]